Ligand: Slamf8
Organism: Mus musculus
Protein name: SLAM family member 8

Receptors in cell-cell communication lists:
1. Slamf8 (SLAM family member 8): listed by ConnectomeDB2025; PMID 25799045